Potassium voltage-gated channel KQT-like subfamily

Organism: Homo sapiens

Subunits
Potassium voltage-gated channel subfamily KQT member 2 (KCNQ2, UniProt O43526). Probably important in the regulation of neuronal excitability. Associates with KCNQ3 to form a potassium channel with essentially identical properties to the channel underlying the native M-current, a slowly activating and deactivating potassium conductance which plays a critical role in determining the subthreshold electrical excitability of neurons as well as the responsiveness to synaptic inputs. KCNQ2/KCNQ3 current is blocked by linopirdine and XE991, and activated by the anticonvulsant retigabine. Muscarinic agonist oxotremorine-M strongly suppress KCNQ2/KCNQ3 current in cells in which cloned KCNQ2/KCNQ3 channels were coexpressed with M1 muscarinic receptors
Potassium voltage-gated channel subfamily KQT member 1 (KCNQ1, UniProt P51787). Probably important in cardiac repolarization. Associates with KCNE1 (MinK) to form the I(Ks) cardiac potassium current. Elicits a rapidly activating, potassium-selective outward current. Muscarinic agonist oxotremorine-M strongly suppresses KCNQ1/KCNE1 current in CHO cells in which cloned KCNQ1/KCNE1 channels were coexpressed with M1 muscarinic receptors. May associate also with KCNE3 (MiRP2) to form the potassium channel that is important for cyclic AMP-stimulated intestinal secretion of chloride ions, which is reduced in cystic fibrosis and pathologically stimulated in cholera and other forms of secretory diarrhea
Potassium voltage-gated channel subfamily KQT member 3 (KCNQ3, UniProt O43525). Probably important in the regulation of neuronal excitability. Associates with KCNQ2 or KCNQ5 to form a potassium channel with essentially identical properties to the channel underlying the native M-current, a slowly activating and deactivating potassium conductance which plays a critical role in determining the subthreshold electrical excitability of neurons as well as the responsiveness to synaptic inputs
Potassium voltage-gated channel subfamily KQT member 4 (KCNQ4, UniProt P56696). Probably important in the regulation of neuronal excitability. May underlie a potassium current involved in regulating the excitability of sensory cells of the cochlea. KCNQ4 channels are blocked by linopirdin, XE991 and bepridil, whereas clofilium is without significant effect. Muscarinic agonist oxotremorine-M strongly suppress KCNQ4 current in CHO cells in which cloned KCNQ4 channels were coexpressed with M1 muscarinnic receptors
Potassium voltage-gated channel subfamily KQT member 5 (KCNQ5, UniProt Q9NR82). Probably important in the regulation of neuronal excitability. Associates with KCNQ3 to form a potassium channel which contributes to M-type current, a slowly activating and deactivating potassium conductance which plays a critical role in determining the subthreshold electrical excitability of neurons. May contribute, with other potassium channels, to the molecular diversity of an heterogeneous population of M-channels, varying in kinetic and pharmacological properties, which underlie this physiologically important current. Insensitive to tetraethylammonium, but inhibited by barium, linopirdine and XE991. Activated by niflumic acid and the anticonvulsant retigabine. Muscarine suppresses KCNQ5 current in Xenopus oocytes in which cloned KCNQ5 channels were coexpressed with M(1) muscarinic receptors

Transport
3 Calcium: Extracellular Space => Cytoplasm (Active); transporter in Cell Membrane

Regulation
cGMP-dependent protein kinase inhibits (-) Potassium voltage-gated channel KQT-like subfamily